ITGA9: innate immunity interactions
Curated in InnateDB. Organism: Homo sapiens.

- ADAM33 physically associates with ITGA9 (physical association). saturation binding, epithelial cell, ovary cell line, PMID 15504110
- SAT1 physically associates with ITGA9 (physical association). pull down, PMID 15479742
- SAT1 physically associates with ITGA9 (physical association). pull down, ovary, PMID 15479742